Organism: Homo sapiens
Source: UniProt family, subfamily

Members (4):
- CYB5D2, NENF, PGRMC1, PGRMC2

Category: MAPR